# EBF1
Type: protein
Organism: Homo sapiens
Identifier: Q9UH73
Protein name: Transcription factor COE1

Curated causal relations that act on it:
ZNF521 (Zinc finger protein 521) down-regulates EBF1 by binding.
  Evidence (PMID 14630787; Homo sapiens, B-lymphocyte): Ehzf inhibits the transcriptional activity of early b-cell factor (ebf), a transcription factor essential for specification of the b-cell lineage /ability to interact with the neural and hematopoietic transcription factor olf1/ebf1 and inhibit its binding to dna